9alpha-copalyl diphosphate = isopimara-8(14),15-diene + diphosphate
Rhea reaction RHEA:32007

Participants:
- 9alpha-copalyl diphosphate [5α,9β,10α-labda-8(20),13-dien-15-yl diphosphate(3−)]: CHEBI:58622; formula C20H33O7P2, charge -3; SMILES C=C1CC[C@H]2C(C)(C)CCC[C@]2(C)[C@@H]1CC/C(C)=C/COP(=O)([O-])OP(=O)([O-])[O-]
- isopimara-8(14),15-diene: CHEBI:63708; formula C20H32, charge 0; SMILES C=C[C@]1(C)C=C2CC[C@H]3C(C)(C)CCC[C@]3(C)[C@H]2CC1
- diphosphate [diphosphate(3−)]: CHEBI:33019; formula HO7P2, charge -3; SMILES O=P([O-])([O-])OP(=O)([O-])O
Reaction SMILES (left to right): [H][C@@]12CCC(=C)[C@@H](CC/C(C)=C/COP(=O)([O-])OP(=O)([O-])[O-])[C@@]1(C)CCCC2(C)C>>[H][C@]12CC[C@](C)(C=C)C=C1CC[C@@]1([H])C(C)(C)CCC[C@]21C.O=P([O-])([O-])OP(=O)([O-])O
Status: approved, chemically balanced.

Literature: PMID:21323642
